trans,cis-octadec-2,9-enoyl-coa (cpd16631) in ModelSEED biochemistry

Formed in:
- FAD + cis-octadec-9-enoyl-coa <=> FADH2 + trans,cis-octadec-2,9-enoyl-coa (rxn12281)
Consumed in:
- H2O + trans,cis-octadec-2,9-enoyl-coa <=> cis-3-hydroxyoctadec-9-enoyl-coa (rxn12278)